SNRPE (small nuclear ribonucleoprotein polypeptide E)
Signalling relations curated in SPIKE. Organism: Homo sapiens.

- Member of: snRNP Sm core complex (complex); U7 snRNP-specific Sm core complex (complex)
- Interacts with: LSM5 (IP) [PMID 16189514]; GEMIN5 (Y2H) [PMID 17145710]; GEMIN4 [PMID 10725331]; STRAP [PMID 15848170]; SF3A2 [PMID 17332742]; SNRPF (Y2H) [PMID 9417867]; SNRPG (IP) [PMID 9417867, 16189514]; SNRPE (Y2H) [PMID 9417867]; SNRPE (Y2H) [PMID 9417867]; SMN2 [PMID 9323129]; LSM3 (IP) [PMID 16189514]; VCL (IP) [PMID 16189514]; DDX20 (IP) [PMID 16189514]; LSM2 (IP) [PMID 14667819, 16189514]; LSM4 (IP) [PMID 16189514]; GEMIN6 (IP) [PMID 16189514]